ZNF613: pathway-derived functional interactions
Reactome functional interaction network. Organism: Homo sapiens.

ZNF613 is acted on by [expression control] YY1.